SynGO synapse annotation of Dlgap1
GO-CAM causal activity model. Organism: Rattus norvegicus.
Rationale: Fig 3 GKAP is closely associated with the dense material at the core of the PSD complex Literal: "Pre-embedding immunogold electron microscopy was conducted on hippocampal cultures, using antibodies for GKAP and Shank. GKAP antibody was against a C-terminal peptide containing the binding site for Shank, while pan Shank antibody was raised against a peptide that includes the sequence for its PDZ domain, the binding site for GKAP. PSDs of asymmetric synapses showed prominent labeling for both GKAP and Shank (Fig. 3).. Experimental description: Hippocampal rat neuronal cultures Literal from M&M: "Hippocampal cells from 21-day embryonic Sprague-Dawley rats were dissociated and grown on a feeder layer of glial cells for 3-4 weeks.
Gene products: Dlgap1

Annotated activities:
1. activity of Dlgap1 [cell-based assay, electron microscopy, immunodetection assay: PMID 25775468]
   occurs in: postsynaptic density, intracellular component (part of glutamatergic synapse (part of hippocampal formation)) [PMID 25775468]